ABC activation and functions
Age-associated B cells, key players in autoimmune pathogenesis. Seyede-Sara Hassani, et al. Immun Ageing. 2026;23(NA). PMC13277280, F2

ABC activation and functions. In the absence of DAMPs and PAMPs, SWEF proteins can block IRF4/5 binding to DNA motifs, which results in less binding of T-bet to DNA. In the absence of SWEF and presence of stimulatory signals, including TLR7/9, IL-21, and IFN-γ, IRF5 recruits T-bet to its target motifs, which results in activation of ABCs. ABC migration is species-dependent; mouse ABCs utilize CCR7 for T-B border localization, whereas human ABCs (particularly the DN2 subset) follow an extrafollicular (EF) pathway characterized by a CXCR3high CCR7/CXCR5low profile

Text mining of the figure suggests these Homo sapiens genes: IL21R, IRF4, IRF5, TLR7, TLR9, CD4
